Organism: Homo sapiens

Ligands in cell-cell communication lists:
TIMD4 (T-cell immunoglobulin and mucin domain-containing protein 4): listed by ConnectomeDB2025, LIANA consensus, NicheNet v2, connectomeDB2020; plasma membrane ligand; inferred from the human pair; PMID 28949386, 15793576
[this receptor] (Hepatitis A virus cellular receptor 1): listed by ConnectomeDB2025, ICELLNET v2, connectomeDB2020; plasma membrane ligand; inferred from the human pair; PMID 17363299
SLAMF6 (SLAM family member 6): listed by Cellinker (via LIANA), NicheNet v2
CD300LF (CMRF35-like molecule 1): listed by Cellinker (via LIANA)
IGSF21 (Immunoglobulin superfamily member 21): listed by NicheNet v2
TNFRSF10C (Tumor necrosis factor receptor superfamily member 10C): listed by Cellinker (via LIANA)
TYRO3 (Tyrosine-protein kinase receptor TYRO3): listed by Cellinker (via LIANA)

Receptor: HAVCR1
Protein name: Hepatitis A virus cellular receptor 1